SynGO synapse annotation of Camk1
Organism: Rattus norvegicus
Type: Gene Ontology causal activity model
Rationale: The paper examines the signal transduction pathway where CaMKIalpha is involved. Since the end-result of the activation is a change in spine morphology, the authors examine the sub cellular localization of CaMKIalpha, to show that all components of the signaling pathway are located in the same sub cellular compartment. Figure S7 presents a WB analysis of an isolated PSD fraction and demonstrates a strong signal for CaMKIalpha using a specific antibody. **Figure 4b: Immunostaining showing the phosphorylated CaMKI is found in dendritic spines in cultured hippocampal neurons. However, the antibody is a 'pCaMKI' and there is no information regarding the isoform of CaMKI that it targets. 2/7/2017 Pim - As far as I can see there are not muliple isoforms of CamKI in Uniprot. Therefore, Fig.4b seems useful of annotation of CamKI as well.. Experimental description: 'Medium-density (3.2 × 104 cells per square centimeter) hippocampal neurons were isolated from P0-2 Sprague Dawley rat as described (Wayman et al., 2006).' For figure S7: 'Purified rat PSDs were a gift from Dr. Ayse Dosemeci (NIH).'
Gene products: Camk1

Annotated activities:
1. activity of Camk1 [cell fractionation, cell-based assay, confocal microscopy, immunodetection assay, qualitative western immunoblotting: PMID 18184567]
   occurs in: postsynaptic density (part of glutamatergic synapse (part of hippocampal formation)) [PMID 18184567]